# acetyl-CoA:L-aspartate N-acetyltransferase
KEGG reaction R00487

[Equation]
Acetyl-CoA + L-Aspartate <=> CoA + N-Acetyl-L-aspartate

[Compounds]
  CoA (C00010, C21H36N7O16P3S)
  Acetyl-CoA (C00024, C23H38N7O17P3S)
  L-Aspartate (C00049, C4H7NO4)
  N-Acetyl-L-aspartate (C01042, C6H9NO5)

[Substrate-product pairs]
  CoA / Acetyl-CoA (RC00004)
  L-Aspartate / N-Acetyl-L-aspartate (RC00064)

[Pathways]
  Alanine, aspartate and glutamate metabolism (map00250)
  Metabolic pathways (map01100)

[Enzymes]
  aspartate N-acetyltransferase (EC 2.3.1.17)

[Orthologs]
  aspartate N-acetyltransferase (NAT8L, K18309): human ASPNAT

[Cross-references]
  RHEA: 14168
